Relations of Homo sapiens ANXA2R-AS1 in Comparative Toxicogenomics Database, through Pathway Commons

ANXA2R-AS1 is affected by BKM120 [PMID 36139627]; sotorasib [PMID 36139627]; trametinib [PMID 36139627].